EC 3.2.2.22: rRNA N-glycosylase (BRENDA) (part 4 of 11)
Reaction: hydrolysis of the N-glycosylic bond at A-4324 in 28S rRNA from rat ribosomes
Names used in Ricinus communis: ricin A-chain [Endo 1988a, Endo 1988b, Wang 2006b, May 2012]; ricin [Wang 2006a, Amukele 2004, Roday 2004, Amukele 2005, Yamasaki 2004, Hartley 2004, Sestili 2005, Marsden 2004a, Zhang 2005, Wang 2006b, Stirpe 2004, Marsden 2004b, Keener 2008, Brinkworth 2009, Melchior 2010, Sturm 2009a, Leshin 2010, Wahome 2010, Arfilli 2010, Horrix 2011, Pruet 2011, Dai 2011, Au 2014, O'Hara 2013, Rasooly 2012]; ricin [Rudolph 2014, Schieltz 2015, Barbier 2012]; RNA N-glycosidase [Wang 2006a, Yamasaki 2004, Wang 2006b, Keener 2008]; type II ribosome-inactivating protein [Wang 2006a, Amukele 2004, Roday 2004, Amukele 2005, Yamasaki 2004, Hartley 2004, Sestili 2005, Marsden 2004a, Zhang 2005, Wang 2006b, Stirpe 2004, Marsden 2004b]; type II RIP [Wang 2006a, Amukele 2004, Roday 2004, Sestili 2005, Marsden 2004a]; cytotoxic ribosome-inactivating lectin [Hartley 2004]; PGase [Hartley 2004]; polynucleotide:adenosine glycosidase [Hartley 2004]; Ricinus communis agglutinin [Hartley 2004]; RA [Wang 2006b]; type 2 RIP [Stirpe 2004]; RIPII [Marsden 2004b]; ricin A chain [Li 2009a, Chiou 2008]; RTA (A-chain of ricin with enzymatic activity) [Bai 2009]; ricin toxin A-chain [Roday 2008, Mayerhofer 2009, Sturm 2009a]; RTA [Roday 2008, Mayerhofer 2009, Sturm 2009a, Tan 2009, Ho 2009, Leshin 2010, May 2012]; Ricinus communis agglutinin II [Melchior 2010]; ribosome-inactivating proteins [Sturm 2009a]; RIP [Sturm 2009a, Ho 2009, Arfilli 2010, Horrix 2011, Giansanti 2010, Pruet 2011, Dai 2011, Au 2014, May 2012, Rasooly 2012, Schieltz 2015, Barbier 2012]; N-glycosidase [Tan 2009]; ricin-A-chain [Tan 2009, Leshin 2010]; ribosome-inactivating protein [Ho 2009, Arfilli 2010, Dai 2011, Au 2014, May 2012, Rasooly 2012, Rudolph 2014, Schieltz 2015, Barbier 2012]; ricin A [Ho 2009]; ricin-like protein [Leshin 2010]; RLP1 [Leshin 2010]; RLP2 [Leshin 2010]; RLP3 [Leshin 2010]; RLP4 [Leshin 2010]; RLP5 [Leshin 2010]; RLP6 [Leshin 2010]; ribosome-inactivating protein type II [Horrix 2011]; ribosome inactivating protein [Giansanti 2010]; ricin (a type II ribosome inactivating protein) [Giansanti 2010]; RTA (ricin A chain) [Pruet 2011, Dai 2011]; type 2 ribosome inactivating protein [Pruet 2011]; depurinating rRNA N-glycosidase [Dai 2011]; RTA (enzymatically active ricin A chain) [Au 2014]; RTA (subunit, enzymatic A chain) [O'Hara 2013]; ricin (ricin is a ribosome-inactivating protein and consists of a 32-kDa enzymatically active A-subunit [ricin A-chain] and a 34-kDa galactose/N-acetylgalactosamine-binding B-subunit) [May 2012]
Names used in Ricinus communis: RCA-II [Rudolph 2014]; RTA (enzymatic subunit A of ricin) [Rudolph 2014]

Protein in Saponaria officinalis: studied in [Endo 1988c, Barbieri 1996, Barbieri 2000, Peumans 2001, Bagga 2003, Stirpe 2004, Gasperi-Campani 2005, Keener 2006, Hess 2007, Bachran 2006, Geden 2007, Korennykh 2007, Bertholdo-Vargas 2009, Guenhan 2008, Sturm 2009b, Weng 2009, Arfilli 2010, Giansanti 2010, Baskin 2010, Marshall 2011, Weng 2018]; saporins [Ferreras 1993]; saporins L1 and L2, saporins R1-R3, and saporins S5-S7 [Hartley 2004]; isozyme saporin-SO6 [Poma 2005]; isozyme saporin-S6 [Polito 2004]; isoform saporin-S6 [Bolognesi 2006]; soapwort [Sikriwal 2008]; Q2QEH4 [Ho 2009]
Reaction and mechanism in Saponaria officinalis: A4324 in 28S rRNA + H2O = deadenylated 28S rRNA + adenine (catalytic mechanism) [Stirpe 2004]
Natural substrates and products in Saponaria officinalis: rRNA + H2O -> ? [Endo 1988c, Ferreras 1993, Barbieri 1996, Barbieri 2000, Peumans 2001, Bagga 2003]; the conjugate of the drug Rituximab with saporin-S6 completely inhibits clonogenic growth of CD20-expressing Raji cells, by inhibiting of protein synthesis, and produces a synergistic toxic effect with the drug Fludarabine, the enzyme is cytotoxic and immunotoxic, and causes e.g. apoptosis in cells of patiets treated with B-cell non-Hodgekin's lymphoma therapy, NHL [Polito 2004]; saporin-S6 shows antifungal activity and inactivates fungal ribosomes, saporin can cause apoptosis and acts as immunotoxin, overview [Stirpe 2004]; rRNA + H2O -> ? (PAP causes translation arrest and is cytotoxic in targeted eukaryotic cells) [Gasperi-Campani 2005]; depurination of rRNA, N-glycosidase activity, oxidative and genotoxic action on butterfly third instar larvae Anticarsia gemmatalis (soybean caterpillar) and Spodoptera frugiperda (fall armyworm) of the lepidopteran family Noctuidae [Bertholdo-Vargas 2009]; depurination of the ribosomal sarcin-ricin tetraloop, GAGA, causing inhibition of protein synthesis and cellular death. Saporin-L1 shows robust activity against defined nucleic acid substrates and mammalian ribosomes, saporin-S6 shows low activity [Sturm 2009b]; 28S rRNA + H2O -> ? (saporin is a type I ribosome-inactivating protein with N-glycosidase activity. It removes adenine residues from the 28S ribosomal RNA resulting in inhibition of protein synthesis) [Weng 2009]; SAP catalyzes adenosine depurination of 28S rRNA to inhibit protein synthesis and cause cell death [Ho 2009]
Substrates and products in Saponaria officinalis: rRNA + H2O -> ? (rat liver 28 S rRNA) [Endo 1988c, Ferreras 1993]; all saporins are very active on cell-free translation systems derived from rabbit reticulocyte lysates, rat liver, Triticum aestivum, Cucumis sativus and Vicia sativa, but poor inhibitors of Escherichia coli translations systems , they inhibit protein synthesis in HeLa, BeWo and NB100 cells [Ferreras 1993]; no activity towards various adenine-conating non-polynucleotide compounds like cytokinins, cofactors or nucleotides, releases adenine from hsDNA, hdpDNA, tRNA Phe-specific from Saccharomyces cervisiae, globin (alpha + beta) mRNA from rabbit reticulocyte, genomic RNA from bacteriophage MS 2, rRNA 16S and 23S from Escherichia coli, poly(A)- RNA from Bryonica dioica, genomic RNA from tobacco mosaic virus and artichoke mottled crinkle virus [Barbieri 1996]; poly(A) + H2O -> adenine + ? [Barbieri 1996, Peumans 2001]; rRNA + H2O -> ? (cleaves the N-glycosidic bond and removes adenine at A-4324 in 28 S rRNA when intact rat ribosomes are the substrate, cleaves the same N-glycosidic bond in naked 28 S rRNA) [Barbieri 1996]; supercoiled double-stranded DNA + H2O -> nicked and linear forms of DNA (saporin-L1 depurinates DNA extensively and releases adenine from all adenine-containing polynucleotides) [Barbieri 1996, Peumans 2001]; supercoiled double-stranded DNA + H2O -> nicked and linear forms of DNA (highly purified enzymes depurinate extensively pBR322 circular, supercoiled DNA at neutral pH and exhibit neither DNase nor DNA glycosylase activities, DNA modifications other than depurination may be attributed to contamination with nucleases, gelonin, momordin I, PAP-S, and saporin-S6 do not cleave DNA strands, the only base released is adenine, it may be concluded that polynucleotide:adenosine glycosidase is the enzymatic activity on DNA of these, and possibly all, ribosome-inactivating proteins) [Barbieri 2000]; acts on tRNA and tobacco mosaic virus RNA [Peumans 2001]; supercoiled double-stranded DNA + H2O -> nicked and linear forms of DNA (herring sperm DNA) [Peumans 2001]; the enzyme shows polynucleotide:adenosine glycosidase, PAGase, activity and catalyzes the fragmentation of genomic DNA from human lymphoma cells, saporin-S6 shows no depurination activity with viral ribosomes from TMV, AMCV, or MS 2 [Hartley 2004]; isozyme saporin irreversibly damages eukaryotic ribosomes [Poma 2005]; pGEM-4Z plasmid DNA + H2O => ? (isozyme saporin-SO6 wrappes the DNA and localizes in a variable manner along the DNA molecule to perform fragmentalized digestion) [Poma 2005]
Substrates and products in Saponaria officinalis: supercoiled DNA + H2O -> ? (isozyme saporin-SO6 cleaves the supercoiled DNA resulting in linearized and relaxed DNA forms) [Poma 2005]; ribosome + H2O -> ? (inhibition of protein synthesis in rabbit reticulocyte lysate by depurination of rRNA) [Polito 2004]; human mtDNA + H2O -> ? (saporin 6 shows specific nuclease activity towards the D-loop of human mitochondrial, covalently closed circular DNA, determination of sites of action by restriction analysis) [Gasperi-Campani 2005]; rRNA + H2O -> ? (the ribotoxin depurinates a specific adenine in the highly conserved alpha-sarcin loop of the large subunit rRNA of eukaryotic ribosomes) [Gasperi-Campani 2005]; GdAGA + H2O -> ? (substrate forms a hairpin structure, clevage in presence of N,N'-dimethylethylendiamine) [Keener 2006]; no substrate: GAGA, GdIGA, GdUGA [Keener 2006]; rRNA + H2O -> ? (source: rat liver ribosome, surface charge properties of enzyme correlate with the presence of the transport chain within the enzyme molecule) [Korennykh 2007]; rRNA + H2O -> ? (removal of adenine residue from rRNA loop, caspase-dependent apoptosis induction in human histiocytic lymphoma U937 cells via mitochondiral pathway) [Sikriwal 2008]; rRNA + H2O -> ? (a total of 20 and 40 microg of ribosome inactivating protein on 1 square cm discs of Physeolus vulgaris leaves, monitoring of weight gain (day 4 and 10), survival rate, DNA lesions, and oxidative status as catalase and superoxide dismutase activities and lipidic peroxidation in third instar butterfly larvae of Noctuidae Anticarsia gemmatalis and Spodoptera frugiperda) [Bertholdo-Vargas 2009]; mRNA + H2O -> ? (in vitro translation inhibition assay in rabbit reticulocyte lysate, 30 degrees Celsius) [Guenhan 2008]; A-10 RNA + H2O -> ? (i.e. 5'-CGCGAGAGCG-3') [Sturm 2009b]; cyclic oxime GAGA + H2O -> ? [Sturm 2009b]; linear GAGA + H2O -> ? [Sturm 2009b]; depurination of the ribosomal sarcin-ricin tetraloop, GAGA [Sturm 2009b]; poly(A) + H2O -> ? [Sturm 2009b]; rabbit ribosome 80S rRNA + H2O -> ? (good substrate for saporin-L1, low activity by saporin-S6) [Sturm 2009b]; SAP catalyzes adenosine depurination of 28S rRNA to inhibit protein synthesis, substrate binding structure, overview [Ho 2009]; 28S rRNA + H2O -> ? (the protein removes a specific adenine residue from the ribosomal RNA inducing the block of protein synthesis by inhibiting the binding of the elongation factor 2) [Giansanti 2010]
Cofactors in Saponaria officinalis: reaction proceeds without cofactor [Barbieri 1996]
Metals and ions in Saponaria officinalis: Mg2+ (activity of 1 of 7 isoforms of saporin is dependent on magnesium concentration) [Ferreras 1993]
Activators (+) in Saponaria officinalis: depurination shows strong salt sensitivity, mechanism of electrostatically facilitatetd ribosome targeting [Korennykh 2007]; saponins (e.g. from Saponinum album and Gypsophila paniculata, enhance saporin's cytotoxicity against ECV-304 cells, overview) [Weng 2009]
Inhibitors (-) in Saponaria officinalis: Na+ (reaction with poly(A) and hdpDNA only at low ionic strength, no activity at 0.45 M NaCl) [Barbieri 1996]; depurination shows strong salt sensitivity, mechanism of electrostatically facilitatetd ribosome targeting [Korennykh 2007]; 9-deazaadenine-9-methylene-N-hydroxypyrrolidine (transition state analogue mimics of small oligonucleotide substrates of saporin-L1, e.g. A10 or A14 RNA or cyclic oxime GAGA, are powerful, slow-onset and tight-binding inhibitors when adenosine is replaced with the transition state mimic 9-deazaadenine-9-methylene-N-hydroxypyrrolidine. The inhibitors bind up to 40000fold tighter than RNA substrates and prevent saporin-L1 inhibition of rabbit reticulocyte translation. Saporin-S6 is resistant to inhibition by the compounds, overview) [Sturm 2009b]; 9-deazaadenine-9-methylene-N-hydroxypyrrolidine (transition state analogue inhibitors containing 9-deazaadenine-9-methylene-N-hydroxypyrrolidine. The tight-binding inhibitors mimic the sarcin-ricin recognition loop of 28S rRNA and the dissociative ribocation transition state. SAP has a unique purine-binding geometry with quadruple pi-stacking interactions between adjacent adenine and guanine bases and 2 conserved tyrosines. An arginine at one end of the pi-stack provides cationic polarization and enhanced leaving group ability to the susceptible adenine. Inhibition mechanism, overview) [Ho 2009]
Ki in Saponaria officinalis: 0.0000023-0.0000087, GAGA stem-loop oligonucleotide inhibitors containing DADMeA, saporin-L1, pH 7.7, 20°C [Sturm 2009b]; inhibition kinetics, sopain-L1, overview [Sturm 2009b]
KM in Saponaria officinalis: 0.065 mM for Poly(A) (pH 6.0, 30°C) [Barbieri 1996]; 0.639 mM for Poly(A) (pH 7.8, 25°C) [Barbieri 1996]; 0.000055 mM for rRNA (37°C, presence of 50 mM KCl, 1 mM MgCl2) [Korennykh 2007]; 0.082 mM for cyclic oxime GAGA (pH 7.7, 20°C) [Sturm 2009b]; 0.095 mM for A-10 RNA (pH 7.7, 20°C) [Sturm 2009b]; 0.266 mM for linear GAGA (pH 7.7, 20°C) [Sturm 2009b]; 0.36 mM for A-10 RNA (saporin-S6, pH 7.7, 20°C) [Sturm 2009b]; 0.639 mM for Poly(A) (pH 7.8, 20°C) [Sturm 2009b]
kcat in Saponaria officinalis: 1.02 s-1 for Poly(A) (pH 7.8, 25°C) [Barbieri 1996]; 3.05 s-1 for Poly(A) (pH6.0, 30°C) [Barbieri 1996]; 62 s-1 for rRNA (37°C, presence of 50 mM KCl, 1 mM MgCl2) [Korennykh 2007]; 0.058 s-1 for A-10 RNA (saporin-S6, pH 7.7, 20°C) [Sturm 2009b]; 1.02 s-1 for Poly(A) (saporin-L1, pH 7.8, 20°C) [Sturm 2009b]; 4.88 s-1 for linear GAGA (saporin-L1, pH 7.7, 20°C) [Sturm 2009b]; 5.01 s-1 for cyclic oxime GAGA (saporin-L1, pH 7.7, 20°C) [Sturm 2009b]; 7.33 s-1 for A-10 RNA (saporin-L1, pH 7.7, 20°C) [Sturm 2009b]
kcat/KM in Saponaria officinalis: 0.016 mM-1 s-1 for A-10 RNA (saporin-S6, pH 7.7, 20°C) [Sturm 2009b]; 1.6 mM-1 s-1 for Poly(A) (pH 7.8, 20°C) [Sturm 2009b]; 18 mM-1 s-1 for linear GAGA (pH 7.7, 20°C) [Sturm 2009b]; 61 mM-1 s-1 for cyclic oxime GAGA (pH 7.7, 20°C) [Sturm 2009b]; 77 mM-1 s-1 for A-10 RNA (pH 7.7, 20°C) [Sturm 2009b]
Specific activity in Saponaria officinalis: specific activity 5000 units/mg of protein in old leaves, 6920 in young leaves, 6900 in stems, 37000 in roots, 640 in flower petals, 5400 in flower sepals, 2700 in flower ovaries, 1100 in flower pistils, 7000 in fruits skins, 365 in fruits cores, 17 in seeds at stage I, 135000 in seeds at stage II and III, and 120000 at stage IV, one unit is defined as the amount of protein necessary to inhibit protein synthesis by 50% in 1 ml of rabbit-reticulocyte lysate, specific activity of purified protein from seeds 633000, from roots 69200 [Ferreras 1993]; cell-free protein synthesis inhibition activity of free and conjugated RIP [Polito 2004]; no effect on protein synthesis below 4 microM saporin-6, 20% inhibition with 4 microM after 24 h, at 10 and 18 h ID50 greater than 8 microM, at 24 h 7 microM [Sikriwal 2008]; saporin S-6: increase in cells that show DNA damage in both species, reduced weight gain of Anticarsia gemmatalis and Spodoptera frugiperda on day 4 with 40 microg, increased weight gain with 20 microg in Spodoptera frugiperda, reduced weight in Spodoptera frugiperda at day 10 fed with 20 microg, in Spodoptera frugiperda superoxide dismutase inhibition to 20% with 40 microg [Bertholdo-Vargas 2009]; IC50 = 0.00000000084 mM for translation inhibition of mutated saporin-3 comparable to native saporin-3 isomer and commercial saporin as controls [Guenhan 2008]
Function in Saponaria officinalis: physiological function (gelonin saporin S6 inhibits the binding of Shiga toxin1 to polymorphonuclear leucocytes) [Arfilli 2010]; physiological function (saporin expression is toxic to tobacco protoplasts. Saporin toxicity undergoes signal sequence-specific regulation when the host cell is subjected to endoplasmic reticulum stress) [Marshall 2011]
Localisation in Saponaria officinalis: extracellular (saporin is largely secreted but some is retained intracellularly, most likely in a vacuolar compartment) [Marshall 2011]; vacuole (saporin is largely secreted but some is retained intracellularly, most likely in a vacuolar compartment) [Marshall 2011]
Source tissue in Saponaria officinalis: leaf [Endo 1988c, Ferreras 1993, Barbieri 1996, Peumans 2001, Stirpe 2004, Sturm 2009b]; seed [Endo 1988c, Ferreras 1993, Barbieri 2000, Poma 2005, Stirpe 2004, Bolognesi 2006, Sikriwal 2008, Guenhan 2008, Ho 2009, Arfilli 2010, Marshall 2011]; flower [Ferreras 1993]; fruit [Ferreras 1993]; root [Ferreras 1993, Stirpe 2004]; stem [Ferreras 1993]; leaf (saporins L1 and L2) [Hartley 2004]; root (saporins R1-R3) [Hartley 2004]; seed (saporins S5-S7) [Hartley 2004]; endosperm [Giansanti 2010]
Post-translational modification in Saponaria officinalis: glycoprotein (2 saporins present in roots, SO-R1 and SO-R3 are glycosylated) [Ferreras 1993]; glycoprotein [Giansanti 2010]
Variants in Saponaria officinalis: E176A (site-directed mutagenesis) [Bagga 2003]; R179A (site-directed mutagenesis) [Bagga 2003]; R24A (site-directed mutagenesis) [Bagga 2003]; W208A (site-directed mutagenesis) [Bagga 2003]; Y120A (site-directed mutagenesis) [Bagga 2003]; Y16A (site-directed mutagenesis) [Bagga 2003]; Y72A (site-directed mutagenesis) [Bagga 2003]; major histocompatibility complex class I tetramers H2-Db assembled using streptavidin conjugated to the ribosome-inactivating protein saporin. These tetramers inhibit ribosome activity in vitro, retain the T-cell receptor-binding specificity of their nontoxic counterparts, and are internalized by 100% of target cells, leading to cell death in 72 hours. Cytotoxicity is dependent on the tetramer dose and avidity for the T cell [Hess 2007]; construction of chimeric toxin composed of saporin, a cleavable adapter, and human epidermic growth factor. Presence of the saponins saponinum album or quillajasaponin enhances cytotoxicity of the construct more than 1000fold and decreases IC50 values from 2.4 nM in absence of saponin to 0.18 pM in presence of saponinum album. Quillajasaponin enhances the cytotoxicity both on control cells lacking epidermal growth factor receptor and on target cells, while saponinum album is target cell receptor specific [Bachran 2006]; R179A (loss of RNA N-glycosidase and DNA fragmentation activities, no significant increase of caspase-3 and caspase-9 activity, 22% less cytotoxic than wild-type) [Sikriwal 2008]; W208A (RNA N-glycosidase activity retained, but total abolishment of DNA fragmentation activity, no significant increase of caspase-3 and caspase-9 activity, 5% less cytotoxic than wild-type) [Sikriwal 2008]; Y16A (almost complete loss of RNA N-glycosidase activity not affecting DNA laddering activity, about 12fold increase of caspase-3 activity and 6-fold increase of caspase-9 activity comparable to wild-type, 7% less cytotoxic than wild-type) [Sikriwal 2008]; S255C (intact stable enzyme, site far away from ribosome inactivating site residues, N-terminal mutations were unstable, low tendency to dimerization by disulfide-bonding, but high level of cross-linking with nonspecific mouse anti-human IgG antibody) [Guenhan 2008]
Subunits in Saponaria officinalis: monomer (1 * 30200, SO-R1, SDS-PAGE) [Ferreras 1993]; monomer (1 * 31600, SO-L1, SO-L2, and SO-S6, SDS-PAGE) [Ferreras 1993]; monomer (1 * 30200-31600, 7 major saporins, SDS-PAGE) [Ferreras 1993]; monomer (1 * 30900, SO-R2, SO-R3, and SO-S%, SDS-PAGE) [Ferreras 1993]; monomer (subunit A) [Stirpe 2004]; x * 30000, SDS-PAGE [Guenhan 2008]
Molecular weight in Saponaria officinalis: 29500 Da [Endo 1988c]; 27500-30100 Da (7 major saporins, gel filtration) [Ferreras 1993]; 30200 Da (1 * 30200, SO-R1, SDS-PAGE) [Ferreras 1993]; 30900 Da (1 * 30900, SO-R2, SO-R3, and SO-S%, SDS-PAGE) [Ferreras 1993]; 31600 Da (1 * 31600, SO-L1, SO-L2, and SO-S6, SDS-PAGE) [Ferreras 1993]; 30000 Da (SDS-PAGE, slightly higher than pure saporine-3 (253 amino acids) due to introduction of 7 additional amino acids yielding a 260 amino acid protein) [Guenhan 2008]
pH optimum in Saponaria officinalis: 4 (reaction rate with MS 2 RNA and hdpDNA decreases progressively at values above) [Barbieri 1996]; 6 (sharp increase of the reaction rate with poly(A) between pH 5.5 and pH 7.5) [Barbieri 1996]; 6.5 (optimum for reaction with hdpDNA) [Barbieri 1996]; 4 (polynucleotide:adenosine glycosidase) [Hartley 2004]; 7.2-7.8 (nuclease activity on mtDNA) [Gasperi-Campani 2005]; 7.7 (assay at) [Sturm 2009b]
pH range in Saponaria officinalis: 3.5-7.5 (adenine realease from poly(A) and MS 2 RNA) [Barbieri 1996]
Temperature optimum in Saponaria officinalis: 30 °C (optimum temperature for reaction with poly(A)) [Barbieri 1996]; 50 °C (optimum temperature for reaction with MS 2 RNA and hdpDNA) [Barbieri 1996]; 21-37 °C (activity range, nuclease activity on mtDNA) [Gasperi-Campani 2005]; 20 °C (assay at) [Sturm 2009b]
Temperature range in Saponaria officinalis: 10-50 °C [Barbieri 1996]
Thermal stability in Saponaria officinalis: 50 °C (highest temperature compatible with enzyme activity) [Barbieri 1996]
Cloning in Saponaria officinalis: recombinant proteins expressed in Escherichia coli BL21 [Bagga 2003]; Escherichia coli BL21 and TKB1 [Sikriwal 2008]; Escherichia coli XL-1 Blue (high transformation efficiency) and Bl21 (DE3) pLysS (high expression) with plasmid pET11d [Guenhan 2008]; expressed in Nicotiana tabacum protoplasts (cultivar Petit Havana SR1) [Marshall 2011]
Purification in Saponaria officinalis: 7 major saporins [Ferreras 1993]; recombinant proteins [Bagga 2003]; centrifugation, 0.22 microM filtered, dialyzed against 25 mM sodium chloride in phosphate buffer, pH 6.0, with 2 mM EDTA, application to HP CM FF Sepharose ion exchange column [Guenhan 2008]

References:
[Endo 1988a] Endo, Y.; Tsurugi, K. The RNA N-glycosidase activity of ricin A-chain. The characteristics of the enzymatic activity of ricin A-chain with ribosomes and with rRNA (1988), J. Biol. Chem., 263, 8735-8739.
[Endo 1988b] Endo, Y.; Tsurugi, K. The RNA N-glycosidase activity of ricin A-chain (1988), Nucleic Acids Symp. Ser., 19, 139-142.
[Endo 1988c] Endo, Y.; Tsurugi, K.; Lambert, J.M. The site of action of six different ribosome-inactivating proteins from plants on eukaryotic ribosomes: the RNA N-glycosidase activity of the proteins (1988), Biochem. Biophys. Res. Commun., 150, 1032-1036.
[Ferreras 1993] Ferreras, J.M.; Barbieri, L.; Girbes, T.; Battelli, M.G.; Rojo, M.A.; Arias, F.J.; Rocher, M.A.; Soriano, F.; Mendez, E.; Stirpe, F. Distribution and properties of major ribosome-inactivating proteins (28 S rRNA N-glycosidases) of the plant Saponaria officinalis L. (Caryophyllaceae) (1993), Biochim. Biophys. Acta, 1216, 31-42.
[Barbieri 1996] Barbieri, L.; Valbonesi, P.; Gorini, P.; Pession, A.; Stirpe, F. Polynucleotide: adenosine glycosidase activity of saporin-L1: effect on DNA, RNA and poly(A) (1996), Biochem. J., 319, 507-513.
[Barbieri 2000] Barbieri, L.; Valbonesi, P.; Righi, F.; Zuccheri, G.; Monti, F.; Gorini, P.; Samori, B.; Stirpe, F. Polynucleotide:Adenosine glycosidase is the sole activity of ribosome-inactivating proteins on DNA (2000), J. Biochem., 128, 883-889.
[Peumans 2001] Peumans, W.J.; Hao, Q.; Van Damme, E.J. Ribosome-inactivating proteins from plants: more than RNA N-glycosidases? (2001), FASEB J., 15, 1493-1506.
[Bagga 2003] Bagga, S.; Seth, D.; Batra, J.K. The cytotoxic activity of ribosome-inactivating protein saporin-6 is attributed to its rRNA N-glycosidase and internucleosomal DNA fragmentation activities (2003), J. Biol. Chem., 278, 4813-4820.
[Wang 2006a] Wang, B.Z.; Zou, W.G.; Liu, W.Y.; Liu, X.Y. The lower cytotoxicity of cinnamomin (a type II RIP) is due to its B-chain (2006), Arch. Biochem. Biophys., 451, 91-96.
[Amukele 2004] Amukele, T.K.; Schramm, V.L. Ricin A-chain substrate specificity in RNA, DNA, and hybrid stem-loop structures (2004), Biochemistry, 43, 4913-4922.
[Roday 2004] Roday, S.; Amukele, T.; Evans, G.B.; Tyler, P.C.; Furneaux, R.H.; Schramm, V.L. Inhibition of ricin A-chain with pyrrolidine mimics of the oxacarbenium ion transition state (2004), Biochemistry, 43, 4923-4933.
[Amukele 2005] Amukele, T.K.; Roday, S.; Schramm, V.L. Ricin A-chain activity on stem-loop and unstructured DNA substrates (2005), Biochemistry, 44, 4416-4425.
[Yamasaki 2004] Yamasaki, C.; Nishikawa, K.; Zeng, X.T.; Katayama, Y.; Natori, Y.; Komatsu, N.; Oda, T. Induction of cytokines by toxins that have an identical RNA N-glycosidase activity: Shiga toxin, ricin, and modeccin (2004), Biochim. Biophys. Acta, 1671, 44-50.
[Hartley 2004] Hartley, M.R.; Lord, J.M. Cytotoxic ribosome-inactivating lectins from plants (2004), Biochim. Biophys. Acta, 1701, 1-14.
[Sestili 2005] Sestili, P.; Alfieri, R.; Carnicelli, D.; Martinelli, C.; Barbieri, L.; Stirpe, F.; Bonelli, M.; Petronini, P.G.; Brigotti, M. Shiga toxin 1 and ricin inhibit the repair of H2O2-induced DNA single strand breaks in cultured mammalian cells (2005), DNA Repair, 4, 271-277.
[Marsden 2004a] Marsden, C.J.; Fueloep, V.; Day, P.J.; Lord, J.M. The effect of mutations surrounding and within the active site on the catalytic activity of ricin A chain (2004), Eur. J. Biochem., 271, 153-162.
[Zhang 2005] Zhang, C.; Medina-Bolivar, F.; Buswell, S.; Cramer, C.L. Purification and stabilization of ricin B from tobacco hairy root culture medium by aqueous two-phase extraction (2005), J. Biotechnol., 117, 39-48.
[Poma 2005] Poma, A.; Spano, L.; Pittaluga, E.; Tucci, A.; Palladino, L.; Limongi, T. Interactions between saporin, a ribosome-inactivating protein, and DNA: a study by atomic force microscopy (2005), J. Microsc., 217, 69-74.
[Polito 2004] Polito, L.; Bolognesi, A.; Tazzari, P.L.; Farini, V.; Lubelli, C.; Zinzani, P.L.; Ricci, F.; Stirpe, F. The conjugate Rituximab/saporin-S6 completely inhibits clonogenic growth of CD20-expressing cells and produces a synergistic toxic effect with Fludarabine (2004), Leukemia, 18, 1215-1222.
[Wang 2006b] Wang, S.; Feng, J.; Guo, J.; Guo, L.; Li, Y.; Sun, Y.; Qin, W.; Hu, M.; Han, G.; Shen, B. A novel designed single domain antibody on 3-D-structure of ricin A chain remarkably blocked ricin-induced cytotoxicity (2006), Mol. Immunol., 43, 1912-1919.
[Stirpe 2004] Stirpe, F. Ribosome-inactivating proteins (2004), Toxicon, 44, 371-383.
[Gasperi-Campani 2005] Gasperi-Campani, A.; Brognara, I.; Baiocchi, D.; Roncuzzi, L. Mitochondrial DNA D-loop as a new target of saporin 6 nuclease activity (2005), Toxicon, 45, 475-480.
[Marsden 2004b] Marsden, C.J.; Knight, S.; Smith, D.C.; Day, P.J.; Roberts, L.M.; Phillips, G.J.; Lord, J.M. Insertional mutagenesis of ricin A chain: a novel route to an anti-ricin vaccine (2004), Vaccine, 22, 2800-2805.
[Keener 2006] Keener, W.K.; Rivera, V.R.; Young, C.C.; Poli, M.A. An activity-dependent assay for ricin and related RNA N-glycosidases based on electrochemiluminescence (2006), Anal. Biochem., 357, 200-207.
[Hess 2007] Hess, P.R.; Barnes, C.; Woolard, M.D.; Johnson, M.D.; Cullen, J.M.; Collins, E.J.; Frelinger, J.A. Selective deletion of antigen-specific CD8+ T cells by MHC class I tetramers coupled to the type I ribosome-inactivating protein saporin (2007), Blood, 109, 3300-3307.
[Bachran 2006] Bachran, C.; Sutherland, M.; Heisler, I.; Hebestreit, P.; Melzig, M.F.; Fuchs, H. The saponin-mediated enhanced uptake of targeted saporin-based drugs is strongly dependent on the saponin structure (2006), Exp. Biol. Med., 231, 412-420.
[Geden 2007] Geden, S.E.; Gardner, R.A.; Fabbrini, M.S.; Ohashi, M.; Phanstiel Iv, O.; Teter, K. Lipopolyamine treatment increases the efficacy of intoxication with saporin and an anticancer saporin conjugate (2007), FEBS J., 274, 4825-4836.
[Bolognesi 2006] Bolognesi, A.; Polito, L.; Farini, V.; Bortolotti, M.; Tazzari, P.L.; Ratta, M.; Ravaioli, A.; Horenstein, A.L.; Stirpe, F.; Battelli, M.G.; Malavasi, F. CD38 as a target of IB4 mAb carrying saporin-S6: design of an immunotoxin for ex vivo depletion of hematological CD38+ neoplasia (2006), J. Biol. Regul. Homeost. Agents, 19, 145-152.
[Korennykh 2007] Korennykh, A.V.; Correll, C.C.; Piccirilli, J.A. Evidence for the importance of electrostatics in the function of two distinct families of ribosome inactivating toxins (2007), RNA, 13, 1391-1396.
[Li 2009a] Li, X.P.; Chiou, J.C.; Remacha, M.; Ballesta, J.P.; Tumer, N.E. A Two-Step Binding Model Proposed for the Electrostatic Interactions of Ricin A Chain with Ribosomes (2009), Biochemistry, 48, 3853-3863.
[Chiou 2008] Chiou, J.C.; Li, X.P.; Remacha, M.; Ballesta, J.P.; Tumer, N.E. The ribosomal stalk is required for ribosome binding, depurination of the rRNA and cytotoxicity of ricin A chain in Saccharomyces cerevisiae (2008), Mol. Microbiol., 70, 1441-1452.
[Keener 2008] Keener, W.; Rivera, V.R.; Cho, C.Y.; Hale, M.L.; Garber, E.A.E; Poli, M.A. Identifitcation of the RNA N-glycosidase activity of ricin in castor bean extracts by an electrochemiluminescence-based assay (2008), Anal. Biochem., 378, 87-89.
[Brinkworth 2009] Brinkworth, C.S.; Pigott, E.J.; Bourne, D.J. Detection of intact ricin in crude and purified extracts from castor beans using matrix-assisted laser desorption ionization mass spectrometry (2009), Anal. Chem., 81, 1529-1535.
[Bai 2009] Bai, Y.; Monzingo, A.F.; Robertus, J.D. The X-ray structure of ricin A chain with a novel inhibitor (2009), Arch. Biochem. Biophys., 483, 23-28.
[Sikriwal 2008] Sikriwal, D.; Ghosh, P.; Batra, J.K. Ribosome inactivating protein saporin induces apoptosis through mitochondrial cascade, independent of translation inhibition (2008), Int. J. Biochem. Cell Biol., 40, 2880-2888.
[Roday 2008] Roday, S.; Sturm, M.B.; Blakaj, D.; Schramm, V.L. Detection of an abasic site in RNA with stem-loop DNA beacons: application to an activity assay for Ricin Toxin A-Chain (2008), J. Biochem. Biophys. Methods, 70, 945-953.
[Mayerhofer 2009] Mayerhofer, P.U.; Cook, J.P.; Wahlman, J.; Pinheiro, T.T.; Moore, K.A.; Lord, J.M.; Johnson, A.E.; Roberts, L.M. Ricin A chain insertion into endoplasmic reticulum membranes is triggered by a temperature increase to 37 {degrees}C (2009), J. Biol. Chem., 284, 10232-10242.
[Bertholdo-Vargas 2009] Bertholdo-Vargas, L.R.; Martins, J.N.; Bordin, D.; Salvador, M.; Schafer, A.E.; Barros, N.M.; Barbieri, L.; Stirpe, F.; Carlini, C.R. Type 1 ribosome-inactivating proteins - entomotoxic, oxidative and genotoxic action on Anticarsia gemmatalis (Huebner) and Spodoptera frugiperda (J.E. Smith) (Lepidoptera: Noctuidae) (2009), J. Insect Physiol., 55, 51-58.
[Guenhan 2008] Guenhan, E.; Swe, M.; Palazoglu, M.; Voss, J.C.; Chalupa, L.M. Expression and purification of cysteine introduced recombinant saporin (2008), Protein Expr. Purif., 58, 203-209.
[Melchior 2010] Melchior, W.B.; Tolleson, W.H. A functional quantitative polymerase chain reaction assay for ricin, Shiga toxin, and related ribosome-inactivating proteins (2010), Anal. Biochem., 396, 204-211.
[Sturm 2009a] Sturm, M.B.; Schramm, V.L. Detecting ricin: sensitive luminescent assay for ricin A-chain ribosome depurination kinetics (2009), Anal. Chem., 81, 2847-2853.
[Sturm 2009b] Sturm, M.B.; Tyler, P.C.; Evans, G.B.; Schramm, V.L. Transition state analogues rescue ribosomes from saporin-L1 ribosome inactivating protein (2009), Biochemistry, 48, 9941-9948.
[Weng 2009] Weng, A.; Bachran, C.; Fuchs, H.; Krause, E.; Stephanowitz, H.; Melzig, M.F. Enhancement of saporin cytotoxicity by Gypsophila saponins - more than stimulation of endocytosis (2009), Chem. Biol. Interact., 181, 424-429.
[Tan 2009] Tan, Q.; Dong, D.; Yin, X.; Sun, J.; Ren, H.; Li, R. Comparative analysis of depurination catalyzed by ricin A-chain on synthetic 32mer and 25mer oligoribonucleotides mimicking the sarcin/ricin domain of the rat 28S rRNA and E. coli 23S rRNA (2009), J. Biotechnol., 139, 156-162.
[Ho 2009] Ho, M.C.; Sturm, M.B.; Almo, S.C.; Schramm, V.L. Transition state analogues in structures of ricin and saporin ribosome-inactivating proteins (2009), Proc. Natl. Acad. Sci. USA, 106, 20276-20281.
[Leshin 2010] Leshin, J.; Danielsen, M.; Credle, J.J.; Weeks, A.; O'Connell, K.P.; Dretchen, K. Characterization of ricin toxin family members from Ricinus communis (2010), Toxicon, 55, 658-661.
[Wahome 2010] Wahome, P.G.; Bai, Y.; Neal, L.M.; Robertus, J.D.; Mantis, N.J. Identification of small-molecule inhibitors of ricin and shiga toxin using a cell-based high-throughput screen (2010), Toxicon, 56, 313-323.
[Arfilli 2010] Arfilli, V.; Carnicelli, D.; Rocchi, L.; Ricci, F.; Pagliaro, P.; Tazzari, P.L.; Brigotti, M. Shiga toxin 1 and ricin A chain bind to human polymorphonuclear leucocytes through a common receptor (2010), Biochem. J., 432, 173-180.
[Horrix 2011] Horrix, C.; Raviv, Z.; Flescher, E.; Voss, C.; Berger, M. Plant ribosome-inactivating proteins type II induce the unfolded protein response in human cancer cells (2011), Cell. Mol. Life Sci., 68, 1269-1281.
[Giansanti 2010] Giansanti, F.; Di Leandro, L.; Koutris, I.; Cialfi, A.; Benedetti, E.; Laurenti, G.; Pitari, G.; Ippoliti, R. Ricin and saporin: Plant enzymes for the research and the clinics (2010), Curr. Chem. Biol., 4, 99-107.
[Baskin 2010] Baskin, D.G.; Kim, F.; Gelling, R.W.; Russell, B.J.; Schwartz, M.W.; Morton, G.J.; Simhan, H.N.; Moralejo, D.H.; Blevins, J.E. A new oxytocin-saporin cytotoxin for lesioning oxytocin-receptive neurons in the rat hindbrain (2010), Endocrinology, 151, 4207-4213.
[Pruet 2011] Pruet, J.M.; Jasheway, K.R.; Manzano, L.A.; Bai, Y.; Anslyn, E.V.; Robertus, J.D. 7-Substituted pterins provide a new direction for ricin A chain inhibitors (2011), Eur. J. Med. Chem., 46, 3608-3615.
[Dai 2011] Dai, J.; Zhao, L.; Yang, H.; Guo, H.; Fan, K.; Wang, H.; Qian, W.; Zhang, D.; Li, B.; Wang, H.; Guo, Y. Identification of a novel functional domain of ricin responsible for its potent toxicity (2011), J. Biol. Chem., 286, 12166-12171.
[Marshall 2011] Marshall, R.; D’Avila, F.; Di Cola, A.; Traini, R.; Spano, L.; Fabbrini, M.; Ceriotti, A. Signal peptide-regulated toxicity of a plant ribosome-inactivating protein during cell stress (2011), Plant J., 65, 218-229.
[Au 2014] Au, K.Y.; Wang, R.R.; Wong, Y.T.; Wong, K.B.; Zheng, Y.T.; Shaw, P.C. Engineering a switch-on peptide to ricin A chain for increasing its specificity towards HIV-infected cells (2014), Biochim. Biophys. Acta, 1840, 958-963.
[O'Hara 2013] O'Hara, J.M.; Brey, R.N.; Mantis, N.J. Comparative efficacy of two leading candidate ricin toxin a subunit vaccines in mice (2013), Clin. Vaccine Immunol., 20, 789-794.
[May 2012] May, K.L.; Li, X.P.; Martinez-Azorin, F.; Ballesta, J.P.; Grela, P.; Tchorzewski, M.; Tumer, N.E. The P1/P2 proteins of the human ribosomal stalk are required for ribosome binding and depurination by ricin in human cells (2012), FEBS J., 279, 3925-3936.
[Rasooly 2012] Rasooly, R.; He, X.; Friedman, M. Milk inhibits the biological activity of ricin (2012), J. Biol. Chem., 287, 27924-27929.
[Rudolph 2014] Rudolph, M.J.; Vance, D.J.; Cheung, J.; Franklin, M.C.; Burshteyn, F.; Cassidy, M.S.; Gary, E.N.; Herrera, C.; Shoemaker, C.B.; Mantis, N.J. Crystal structures of ricin toxins enzymatic subunit (RTA) in complex with neutralizing and non-neutralizing single-chain antibodies (2014), J. Mol. Biol., 426, 3057-3068.
[Schieltz 2015] Schieltz, D.M.; McWilliams, L.G.; Kuklenyik, Z.; Prezioso, S.M.; Carter, A.J.; Williamson, Y.M.; McGrath, S.C.; Morse, S.A.; Barr, J.R. Quantification of ricin, RCA and comparison of enzymatic activity in 18 Ricinus communis cultivars by isotope dilution mass spectrometry (2015), Toxicon, 95, 72-83.
[Barbier 2012] Barbier, J.; Bouclier, C.; Johannes, L.; Gillet, D. Inhibitors of the cellular trafficking of ricin (2012), Toxins, 4, 15-27.
[Weng 2018] Weng, A. A novel adenine-releasing assay for ribosome-inactivating proteins (2018), J. Chromatogr. B Analyt. Technol. Biomed. Life Sci., 1072, 300-304 .